Possible Homo sapiens genes, matched automatically to the figure's text: ACKR3, DPP4, CXCL12, CXCR4

Caption: A proposed mechanistic model to interpret the effects of linagliptin and AMD3100 on the growth of immortalized podocytes. (A) DPP4 is highly expressed by podocytes and is likely to participate in the SDF‐1‐CXCR4/CXCR7 signalling pathway both by mediating the local processing of SDF‐1 and interacting with CXCR4. (B) A decrease in podocyte proliferation could result from the interruption of SDF‐1 signalling, which is altered by both linagliptin and AMD3100, in a DPP4‐dependent and DPP4‐independent manner respectively.
Paper: Effects of linagliptin on human immortalized podocytes: a cellular system to study dipeptidyl‐peptidase 4 inhibition. Gianluca Miglio, et al. Br J Pharmacol. 2017 May;174(9):809-821. PMC5386990, F9
Pathway figure: A proposed mechanistic model to interpret the effects of linagliptin and AMD3100 on the growth of immortalized podocytes
